Inositol phosphate metabolism in Synechocystis sp. PCC 6803
Subsystem of iSynCJ816, a genome-scale metabolic model of Synechocystis sp. PCC 6803. It holds 1 reaction and 2 genes.
The model file names no subsystems; reactions are grouped by the subsystem or pathway that their identifiers have in BiGG, VMH, KEGG or MetaCyc, so a group may be only a fragment of its pathway.

1. Myo Inositol 1 phosphate synthase, EC 5.5.1.4
   D-Glucose 6-phosphate → 1D-myo-Inositol 1-phosphate  (cytosol)
   Genes: SGL_RS06335 or SGL_RS09150